Caption: Propionate synthesis pathway from vanillic acid in Novosphingobium aromaticivorans. Reaction blocked by gMCS2 is marked with a red cross
Paper: Obtaining PDC and other high-added value products from lignin by in silico genetic engineering in Novosphingobium aromaticivorans
. Isabel María Fernández, et al. J Integr Bioinform. 2026 Feb 25;22(3). PMC13066346, F5
Pathway figure: Propionate synthesis pathway from vanillic acid in Novosphingobium aromaticivorans
